A drug

Efficacy:
- Supplement (iodine)

This drug is Iodolecithine (JAN).
KEGG drug D04944
Also called: Jolethin (TN)

Classification:
- Therapeutic category of drugs in Japan > 3  Agents affecting metabolism > 32  Nutrients, tonics > 322  Mineral preparations > 3221  Iodine compounds

Comment:
- Therapeutic category: 3221
- Product: D04944<JP>

Cross-references:
- PubChem: 17398225
